Copper
Pleurodeles waltl, Comparative Toxicogenomics Database, MeSH D003300

Copper results in decreased activity of protein:
- GAPDH (PMID 12798935)
